Automatic matches of the figure's words to Homo sapiens gene names (unchecked): FAS, UVRAG, BID

Caption: Inhibition of the classical apoptosis and autophagy pathway by γ-herpesvirus proteins. KSHV vFLIP and K7 target pro-caspase 8 and activated caspase 3 for inhibition, whereas vBcl2 and MHV-68 vMAP antagonize the oligomerization of Bax/Bak and VDAC that release cytochrome c (cyto. c). Additionally, KSHV K7 activates CAML in releasing calcium from the ER to attenuate stress induced apoptosis. Of the classic autophagy pathway, vBcl2 suppresses UVRAG in autophagosome formation. Viral proteins are colored in green.
Paper: Evasion of adaptive and innate immune response mechanisms by γ-herpesviruses. Pinghui Feng, et al. Curr Opin Virol. ;3(3):285-295. PMC4397892, Figure 2
Pathway figure: Inhibition of the classical apoptosis and autophagy pathway by Gamma-herpesvirus proteins
